Organism: Gerbera hybrida (Daisy)

Member: Chalcone synthase 1, gene CHS1, UniProt P48390, EC 2.3.1.74
  (E)-4-coumaroyl-CoA + 3 malonyl-CoA + 3 H(+) = 2',4,4',6'-tetrahydroxychalcone + 3 CO2 + 4 CoA [RHEA:11128]
Member: Chalcone synthase 3, gene CHS3, UniProt P48392, EC 2.3.1.74
  (E)-4-coumaroyl-CoA + 3 malonyl-CoA + 3 H(+) = 2',4,4',6'-tetrahydroxychalcone + 3 CO2 + 4 CoA [RHEA:11128]
  Function: The primary product of this enzyme is 4,2',4',6'-tetrahydroxychalcone (also termed naringenin-chalcone or chalcone) which can under specific conditions spontaneously isomerize into naringenin.
Member: Cytochrome P450 93B2, gene CYP93B2, UniProt Q9XGT9, EC 1.14.19.76
  a flavanone + reduced [NADPH--hemoprotein reductase] + O2 => a flavone + oxidized [NADPH--hemoprotein reductase] + 2 H2O + H(+) [RHEA:57680] PMID:10652133
  Cofactors: heme
  Location: Membrane; Single-pass membrane protein
  Function: Functions as a flavone synthase II (FNSII) that catalyzes the direct conversion of flavanones to flavones (PubMed:10652133). In vitro, can convert liquiritigenin, naringenin and eriodictyol to 7,4'-dihydroxyflavone, apigenin and luteolin, respectively (PubMed:10652133).
  Evidence for the pathway: curator inference

Pathway: flavonoid biosynthesis (secondary metabolite biosynthesis) in Gerbera hybrida (Daisy).
